Pathway figure: CoQ10 a super-vitamin: review on application and biosynthesis
Paper: CoQ10 a super-vitamin: review on application and biosynthesis. Shraddha Shukla, et al. 3 Biotech. 2018 May;8(5):249. PMC5943198
Possible Homo sapiens genes, matched automatically to the figure's text: MATN1, SLC25A1, WDTC1

Caption: a Biosynthesis of coenzyme Q10 in eukaryote (Dallner and Sindelar ); b biosynthetic pathways for isopentenyl diphosphate and dimethylallyl diphosphate synthesis (Meganathan ) A: Mevalonate pathway. 10, acetyl-CoA; 21, acetoacetyl-CoA; 22, HMG-CoA; 23, mevalonate; 24, mevalonate 5-phosphate; 25, mevalonate 5-diphosphate; 26, isopentenyl diphosphate; 27, dimethylallyl diphosphate. B: 2-C-Methyl-d-erythritol 4-phosphate (MEP/DOXP) pathway. 28, pyruvate; 29, hydroxyethyl-TPP anion; 30, D-glyceraldehyde-3-phosphate; 31,1-deoxy-d-xylulose 5-phosphate (DXP); 32, 2-C-methyl-d-erythritol 4-phosphate (MEP); 33, 4-diphosphocytidyl-2-C-methylerythritol; 34, 4-diphosphocytidyl-2-C-methyl-d-erythritol 2-phosphate; 35, 2-C-methyl-d-erythritol 2,4-cyclodiphosphate; 26, isopentenyl diphosphate; 27, dimethylallyl diphosphate; c biosynthesis of coenzyme Q10 in prokaryotes (Jeya et al. ). Decaprenyl diphosphate synthesized by DPS combines with pHBA and undergoes a series of reactions for the production of CoQ10. 4-Diphosphocytidyl-2-C-methyl-d-erythritol (DCME) 2-phosphate, 2-Cmethyl-d-erythritol 2,4-cyclodiphosphate (MECD)
